Kinetic measurements of one enzymatic reaction
Rattus norvegicus: kynurenine---oxoglutarate transaminase (EC 2.6.1.7), Aadat (Q64602). Source: Purification, characterization and identification of rat liver mitochondrial kynurenine aminotransferase with alpha-aminoadipate aminotransferase (PMID 6830814).
  forward direction; tissue liver; cofactor Pyridoxal phosphate; rate law Michaelis-Menten; pH 6.5, 37 °C; concentration(Pyridoxal phosphate) 5e-05 M, concentration(3-Hydroxykynurenine) 0.001 to 0.01 M, Km(3-Hydroxykynurenine) 0.0057 ± 0.0008 M, concentration(2-Oxoglutarate) 0.002 M
  forward direction; tissue liver; cofactor Pyridoxal phosphate; rate law Michaelis-Menten; pH 6.5, 37 °C; concentration(Pyridoxal phosphate) 5e-05 M, concentration(2-Oxoglutarate) 0.002 M, Km(3-Hydroxykynurenine) 0.0061 ± 0.0006 M, concentration(3-Hydroxykynurenine) 0.001 to 0.01 M
  forward direction; tissue liver; cofactor Pyridoxal phosphate; rate law Michaelis-Menten; pH 6.5, 37 °C; concentration(2-Oxoglutarate) 0.002 M, concentration(3-Hydroxykynurenine) 0.006 M, Km(Pyridoxal phosphate) 1.7e-06 ± 2e-07 M
  forward direction; tissue liver; cofactor Pyridoxal phosphate; rate law Michaelis-Menten; pH 6.5, 37 °C; Km(Pyridoxal phosphate) 8.6e-07 ± 6e-08 M, concentration(2-Oxoglutarate) 0.002 M, concentration(3-Hydroxykynurenine) 0.006 M
  forward direction; tissue liver; cofactor Pyridoxal phosphate; rate law Michaelis-Menten; pH 6.5, 37 °C; Km(2-Oxoglutarate) 1.3e-05 ± 1e-06 M, concentration(Pyridoxal phosphate) 5e-05 M, concentration(3-Hydroxykynurenine) 0.001 M
  forward direction; tissue liver; cofactor Pyridoxal phosphate; rate law Michaelis-Menten; pH 6.5, 37 °C; Km(2-Oxoglutarate) 1.5e-05 ± 9e-07 M, concentration(3-Hydroxykynurenine) 0.001 M, concentration(Pyridoxal phosphate) 5e-05 M
  forward direction; tissue liver; inhibited by L-2-Aminoadipate; cofactor Pyridoxal phosphate; rate law Competitive inhibition; pH 6.5, 37 °C; concentration(3-Hydroxykynurenine) 0.001 to 0.01 M, Ki(L-2-Aminoadipate) 0.002 ± 0.0005 M, concentration(Pyridoxal phosphate) 5e-05 M, concentration(2-Oxoglutarate) 0.002 M

Reaction: 2-Oxoglutarate + 3-Hydroxykynurenine <-> L-Glutamate + 4-(2-Amino-3-hydroxyphenyl)-2,4-dioxobutanoate (SABIO-RK)